Pathway figure: Reactive oxygen species in cancer: Current findings and future directions
Paper: Reactive oxygen species in cancer: Current findings and future directions. Hajime Nakamura, et al. Cancer Sci. 2021 Oct;112(10):3945-3952. PMC8486193, F4
Possible Homo sapiens genes, matched automatically to the figure's text: FAS, FADD, BID, MTOR, BAX, APAF1
Possible Mus musculus genes, matched automatically to the figure's text: Fas, Fadd, Bid, Mtor, Bax, Apaf1

Caption: Schematic representation of cell death induced by ROS. A, Reactive oxygen species (ROS) can lead to activation of apoptosis. High levels of mitochondrial ROS can release cytochrome c into the cytosol from the mitochondrial intermembrane space. In the cytosol, cytochrome c engages apoptotic protease activating factor‐1 (APAF1) and activates caspase‐9. Furthermore, as the extrinsic pathway, ROS can activate transmembrane death receptors, including Fas, tumor necrosis factor‐related apoptosis inducing ligand (TRAIL‐R1/2), Fas‐associated protein with death domain (FADD), and procaspase‐8 and ‐10 at the cytoplasmic surface to form death‐inducing signaling complexes (DISCs), subsequently triggering caspase‐8 and ‐10 activation, and apoptosis. Caspase‐8 and ‐10 also cleave Bid to produce truncated (t)Bid, which translocates to mitochondria, blocks Bcl‐2 and Bcl‐XL, and activates Bax and Bak. B, ROS can regulate autophagy induction in cells. Increased ROS leads to oxidation and inactivation of autophagy‐related (ATG)4. Inactivation of ATG4 results in promoting lipidation of ATG8, an essential step in autophagy. ROS also directly activate adenosine monophosphate (AMP)‐activated protein kinase (AMPK), upstream of mammalian target of rapamycin (mTOR), to suppress its phosphorylation, resulting in the induction of autophagy
